Lipopolysaccharide biosynthesis in Shewanella piezotolerans (strain WP3 / JCM 13877)

Class: Bacterial outer membrane biogenesis

Member: 2-dehydro-3-deoxyphosphooctonate aldolase, gene kdsA (swp_1142), UniProt B8CKA0, EC 2.5.1.55
  D-arabinose 5-phosphate + phosphoenolpyruvate + H2O = 3-deoxy-alpha-D-manno-2-octulosonate-8-phosphate + phosphate [RHEA:14053]
  Location: Cytoplasm
  Evidence for the pathway: by sequence model
Member: 8-amino-3,8-dideoxy-manno-octulosonate cytidylyltransferase, gene kdsB (swp_2705), UniProt B8CMP6, EC 2.7.7.90
  8-amino-3,8-dideoxy-alpha-D-manno-octulosonate + CTP = CMP-8-amino-3,8-dideoxy-alpha-D-manno-oct-2-ulosonate + diphosphate [RHEA:49284]
  Location: Cytoplasm
  Evidence for the pathway: by sequence model
